# (Ala)1 (GlcNAc)2 (Gro)2 (ManNAc)1 (Rib-ol)1 (*)1 (P)3 (PP-Und)1
KEGG glycan G13175

[Properties]
  Composition: (Ala)1 (GlcNAc)2 (Gro)2 (ManNAc)1 (Rib-ol)1 (*)1 (P)3 (PP-Und)1

[Pathways]
  Teichoic acid biosynthesis (map00552)

[References]
  Brown S et al. Methicillin resistance in Staphylococcus aureus requires glycosylated wall teichoic acids. Proc Natl Acad Sci U S A 109:18909-14 (2012) PMID:23027967
  van Dalen R et al. Wall Teichoic Acid in Staphylococcus aureus Host Interaction. Trends Microbiol 28:985-998 (2020) PMID:32540314
  Reichmann NT et al. Revised mechanism of D-alanine incorporation into cell wall polymers in Gram-positive bacteria. Microbiology (Reading) 159:1868-1877 (2013) PMID:23858088
